MNXR146297: 5 deoxyribos 5 ylhomocysteinase

Reaction: D-ribose + L-homocysteine = S-Ribosyl-L-homocysteine + H2O
Mass and charge balanced.
Compounds:
- D-ribose (MNXM1108051; chebi:47013), C5H10O5, charge 0, SMILES OC[C@H]1OC(O)[C@H](O)[C@@H]1O
- L-homocysteine (MNXM123; chebi:58199), C4H9NO2S, charge 0, SMILES [NH3+][C@@H](CCS)C(=O)[O-]
- S-Ribosyl-L-homocysteine (MNXM731817; biggM:rhcys), C9H17NO6S, charge 0, SMILES [NH3+]C(CCSC1OC(CO)C(O)C1O)C(=O)[O-]
- H2O (WATER; mnx:WATER), H2O, charge 0, SMILES [H]O[H]
EC numbers: 4.4.1.21 (S-ribosylhomocysteine lyase)

The same reaction in each source database:
- BiGG RHCYS (5 deoxyribos 5 ylhomocysteinase): L-Homocysteine + D-Ribose = H2O H2O + S-Ribosyl-L-homocysteine
- VMH RHC: Water + S-Ribosyl-L-homocysteine => D-ribose + L-homocysteine
